6-Deoxy-6-sulfo-D-gluconate
KEGG compound C21182
Also called: 6-Deoxy-6-sulfogluconate

Properties:
  Formula: C6H12O9S
  Exact mass: 260.0202
  Mol weight: 260.22

Reactions:
  6-Deoxy-6-sulfo-D-gluconate <=> 2-Dehydro-3,6-dideoxy-6-sulfo-D-gluconate + H2O (R11214, EC 4.2.1.162)
  6-Deoxy-6-sulfo-D-glucono-1,5-lactone + H2O <=> 6-Deoxy-6-sulfo-D-gluconate (R11242, EC 3.1.1.99)

Pathways:
  Sulfoquinovose metabolism (map00566)
  Metabolic pathways (map01100)

Modules:
  Sulfoquinovose degradation, sulfoglycolytic Entner-Doudoroff pathway, sulfoquinovose => (S)-3-sulfolactate (M01050)

Cross-references:
  PubChem: 315431305
